Menaquinone biosynthesis in Salmonella typhi

Class: Quinol/quinone metabolism

Member: o-succinylbenzoate synthase, gene menC (STY2536), UniProt P58485, EC 4.2.1.113
  (1R,6R)-6-hydroxy-2-succinyl-cyclohexa-2,4-diene-1-carboxylate = 2-succinylbenzoate + H2O [RHEA:10196]
  Cofactors: a divalent metal cation
  Function: Converts 2-succinyl-6-hydroxy-2,4-cyclohexadiene-1-carboxylate (SHCHC) to 2-succinylbenzoate (OSB).
  Evidence for the pathway: by sequence model
Member: 2-succinyl-5-enolpyruvyl-6-hydroxy-3-cyclohexene-1-carboxylate synthase, gene menD (STY2540), UniProt Q8Z533, EC 2.2.1.9
  isochorismate + 2-oxoglutarate + H(+) = 5-enolpyruvoyl-6-hydroxy-2-succinyl-cyclohex-3-ene-1-carboxylate + CO2 [RHEA:25593]
  Cofactors: Mg(2+), Mn(2+), thiamine diphosphate
  Function: Catalyzes the thiamine diphosphate-dependent decarboxylation of 2-oxoglutarate and the subsequent addition of the resulting succinic semialdehyde-thiamine pyrophosphate anion to isochorismate to yield 2-succinyl-5-enolpyruvyl-6-hydroxy-3-cyclohexene-1-carboxylate (SEPHCHC).
  Evidence for the pathway: by sequence model
Member: 2-succinyl-6-hydroxy-2,4-cyclohexadiene-1-carboxylate synthase, gene menH (STY2538), UniProt Q8Z534, EC 4.2.99.20
  5-enolpyruvoyl-6-hydroxy-2-succinyl-cyclohex-3-ene-1-carboxylate = (1R,6R)-6-hydroxy-2-succinyl-cyclohexa-2,4-diene-1-carboxylate + pyruvate [RHEA:25597]
  Function: Catalyzes a proton abstraction reaction that results in 2,5-elimination of pyruvate from 2-succinyl-5-enolpyruvyl-6-hydroxy-3-cyclohexene-1-carboxylate (SEPHCHC) and the formation of 2-succinyl-6-hydroxy-2,4-cyclohexadiene-1-carboxylate (SHCHC).
  Evidence for the pathway: by sequence model

Sub-pathway: menaquinol from 1,4-dihydroxy-2-naphthoate
Step 2 of 2: Ubiquinone/menaquinone biosynthesis C-methyltransferase UbiE, gene ubiE (STY3589), UniProt P0A2K6, EC 2.1.1.163, 2.1.1.201
  a 2-demethylmenaquinol + S-adenosyl-L-methionine = a menaquinol + S-adenosyl-L-homocysteine + H(+) [RHEA:42640]
  a 2-methoxy-6-(all-trans-polyprenyl)benzene-1,4-diol + S-adenosyl-L-methionine = a 5-methoxy-2-methyl-3-(all-trans-polyprenyl)benzene-1,4-diol + S-adenosyl-L-homocysteine + H(+) [RHEA:28286]
  Function: Methyltransferase required for the conversion of demethylmenaquinol (DMKH2) to menaquinol (MKH2) and the conversion of 2-polyprenyl-6-methoxy-1,4-benzoquinol (DDMQH2) to 2-polyprenyl-3-methyl-6-methoxy-1,4-benzoquinol (DMQH2).
  Evidence for the pathway: by sequence model
